Relations of Homo sapiens AP2S1 in Comparative Toxicogenomics Database, through Pathway Commons
Gene-to-gene relations here were derived automatically, often by joining two papers through a shared chemical. They need not mean that one gene acts on the other.

AP2S1 has its state changed by AQP7 [PMID 11972053, 32406909]; AQP9 [PMID 11972053, 19341753, 32406909]; AS3MT [PMID 28537708, 32406909]; CTSL [PMID 23968587, 32406909]; GSTO1 [PMID 16930657, 32406909]; PNP [PMID 12928150, 19248796, 32406909]; SLCO1B1 [PMID 16479312, 32406909].
AP2S1 is affected by 2,2',4,4'-Tetrabromodiphenyl ether [PMID 31675489]; 2,4,6-tribromophenol [PMID 31675489]; 5-fluorouracil [PMID 16391804]; Arsenic [PMID 25304211]; Bisphenol B [PMID 34186270]; CD437 [PMID 12958071]; Lactic Acid [PMID 30851411]; N(alpha)-methyl-L-tryptophan [PMID 31054353]; Selenium [PMID 19244175]; Vitamin E [PMID 19244175]; aflatoxin B1 [PMID 27153756]; arsenite(3-) [PMID 32406909]; benzo[a]pyrene [PMID 27901495]; cadmium atom [PMID 35301059]; chloropicrin [PMID 26352163]; cisplatin [PMID 27594783]; cobalt dichloride [PMID 19376846]; cocaine [PMID 15009677]; coumestrol [PMID 19167446]; cyclosporin A [PMID 25562108]; irinotecan [PMID 16391804]; isobutanol [PMID 29432896]; ivermectin [PMID 32959892]; sodium arsenite [PMID 29361514, 34032870]; sunitinib [PMID 31533062].
AP2S1 is affected by valproic acid [PMID 23179753, 25979313, 27188386, 29154799].
AP2S1 is in a complex with G3BP1.